Organism: Ectopseudomonas mendocina (strain ymp) (Pseudomonas mendocina)

Sub-pathway: AMP from ADP
Step 1 of 1: Adenylate kinase, gene adk (Pmen_3359), UniProt A4XXP5, EC 2.7.4.3
  AMP + ATP = 2 ADP [RHEA:12973]
  Location: Cytoplasm
  Function: Catalyzes the reversible transfer of the terminal phosphate group between ATP and AMP. Plays an important role in cellular energy homeostasis and in adenine nucleotide metabolism.
  Evidence for the pathway: by sequence model

Sub-pathway: AMP from adenine
Step 1 of 1: Adenine phosphoribosyltransferase, gene apt (Pmen_2616), UniProt A4XVK6, EC 2.4.2.7
  AMP + diphosphate = 5-phospho-alpha-D-ribose 1-diphosphate + adenine [RHEA:16609]
  Location: Cytoplasm
  Evidence for the pathway: by sequence model

Pathway: AMP biosynthesis via salvage pathway (purine metabolism) in Ectopseudomonas mendocina (strain ymp) (Pseudomonas mendocina).
